# bZIP transcription factor complex, ATF3-DDIT3
Organism: Homo sapiens
Complex Portal accession: CPX-6473
Also called: ATF3-CHOP10 complex; ATF3-GADD153 complex
Assembly: Heterodimer

Transcription factor complex which binds to a specific DNA consensus sequence to regulate transcription. The DNA recognition sequence depends on the composition of the bZIP dimer with the complex either binding to the preferred region of one of the partners or to a novel bZIP cognate site. Formation of this heterodimer prevents the ATF3 homodimer (CPX-6465) from binding to the ATF/cyclicAMP response element consensus site and thus overcomes its transcription repression activity.

Properties: Dimerization is mediated by the basic leucine-zipper (bZIP) 60-80 amino acid domain, consisting of a highly conserved DNA binding basic region and a more diversified leucine zipper dimerization region. The latter domain adopts an alpha helical structure where leucine, or leucine-like, side chains line up on the same side of the helix and interact with the alpha helix of the leucine zipper of the other family member to enable dimer formation. DNA binding specificity appears to be linked to low-affinity binding sites which guide transcription factors to their cognate target sites.

Gene Ontology: RNA polymerase II transcription regulatory region sequence-specific DNA binding (GO:0000977); RNA polymerase II transcription regulator complex (GO:0090575); nucleus (GO:0005634); DNA-binding transcription factor activity, RNA polymerase II-specific (GO:0000981); regulation of transcription by RNA polymerase II (GO:0006357)

Components:
- ATF3 (Cyclic AMP-dependent transcription factor ATF-3, UniProt P18847), 1 copy
- DDIT3 (DNA damage-inducible transcript 3 protein, UniProt P35638), 1 copy

Evidence: physical interaction evidence used in manual assertion (ECO:0000353); intact:EBI-10890499
References: PMID 32922364, PMID 28186491, PMID 23661758, PMID 8622660